Organism: Neurospora crassa (strain ATCC 24698 / 74-OR23-1A / CBS 708.71 / DSM 1257 / FGSC 987)

Member: Putative dolichyldiphosphatase, gene 17E5.220, UniProt Q9C2M6, EC 3.6.1.43
  a di-trans,poly-cis-dolichyl diphosphate + H2O = a di-trans,poly-cis-dolichyl phosphate + phosphate + H(+) [RHEA:14385]
  Location: Endoplasmic reticulum membrane; Multi-pass membrane protein
Member: Dol-P-Glc:Glc(2)Man(9)GlcNAc(2)-PP-Dol alpha-1,2-glucosyltransferase, gene alg-10, UniProt Q7SA35, EC 2.4.1.256
  an alpha-D-Glc-(1->3)-alpha-D-Glc-(1->3)-alpha-D-Man-(1->2)-alpha-D-Man-(1->2)-alpha-D-Man-(1->3)-[alpha-D-Man-(1->2)-alpha-D-Man-(1->3)-[alpha-D-Man-(1->2)-alpha-D-Man-(1->6)]-alpha-D-Man-(1->6)]-beta-D-Man-(1->4)-beta-D-GlcNAc-(1->4)-alpha-D-GlcNAc-diphospho-di-trans,poly-cis-dolichol + a di-trans,poly-cis-dolichyl beta-D-glucosyl phosphate => a alpha-D-Glc-(1->2)-alpha-D-Glc-(1->3)-alpha-D-Glc-(1->3)-alpha-D-Man-(1->2)-alpha-D-Man-(1->2)-alpha-D-Man-(1->3)-[alpha-D-Man-(1->2)-alpha-D-Man-(1->3)-[alpha-D-Man-(1->2)-alpha-D-Man-(1->6)]-alpha-D-Man-(1->6)]-beta-D-Man-(1->4)-beta-D-GlcNAc-(1->4)-alpha-D-GlcNAc-diphospho-di-trans,poly-cis-dolichol + a di-trans,poly-cis-dolichyl phosphate + H(+) [RHEA:29543]
  Location: Endoplasmic reticulum membrane; Multi-pass membrane protein
  Evidence for the pathway: by similarity
Member: GDP-Man:Man(3)GlcNAc(2)-PP-Dol alpha-1,2-mannosyltransferase, gene alg-11, UniProt Q8X092, EC 2.4.1.131
  an alpha-D-Man-(1->3)-[alpha-D-Man-(1->6)]-beta-D-Man-(1->4)-beta-D-GlcNAc-(1->4)-alpha-D-GlcNAc-diphospho-di-trans,poly-cis-dolichol + 2 GDP-alpha-D-mannose => an alpha-D-Man-(1->2)-alpha-D-Man-(1->2)-alpha-D-Man-(1->3)-[alpha-D-Man-(1->6)]-beta-D-Man-(1->4)-beta-D-GlcNAc-(1->4)-alpha-D-GlcNAc-diphospho-di-trans,poly-cis-dolichol + 2 GDP + 2 H(+) [RHEA:29523]
  Location: Endoplasmic reticulum membrane; Single-pass membrane protein
  Function: GDP-Man:Man(3)GlcNAc(2)-PP-Dol alpha-1,2-mannosyltransferase that operates in the biosynthetic pathway of dolichol-linked oligosaccharides, the glycan precursors employed in protein asparagine (N)-glycosylation. The assembly of dolichol-linked oligosaccharides begins on the cytosolic side of the endoplasmic reticulum membrane and finishes in its lumen. The sequential addition of sugars to dolichol pyrophosphate produces dolichol-linked oligosaccharides containing fourteen sugars, including two GlcNAcs, nine mannoses and three glucoses. Once assembled, the oligosaccharide is transferred from the lipid to nascent proteins by oligosaccharyltransferases. Catalyzes, on the cytoplasmic face of the endoplasmic reticulum, the addition of the fourth and fifth mannose residues to the dolichol-linked oligosaccharide chain, to produce Man(5)GlcNAc(2)-PP-dolichol core oligosaccharide.
  Evidence for the pathway: by similarity
Member: Alpha-1,3/1,6-mannosyltransferase alg-2, gene alg-2, UniProt Q8X0H8, EC 2.4.1.132, 2.4.1.257
  a beta-D-Man-(1->4)-beta-D-GlcNAc-(1->4)-alpha-D-GlcNAc-diphospho-di-trans,poly-cis-dolichol + GDP-alpha-D-mannose => an alpha-D-Man-(1->3)-beta-D-Man-(1->4)-beta-D-GlcNAc-(1->4)-alpha-D-GlcNAc-diphospho-di-trans,poly-cis-dolichol + GDP + H(+) [RHEA:29515]
  an alpha-D-Man-(1->3)-beta-D-Man-(1->4)-beta-D-GlcNAc-(1->4)-alpha-D-GlcNAc-diphospho-di-trans,poly-cis-dolichol + GDP-alpha-D-mannose => an alpha-D-Man-(1->3)-[alpha-D-Man-(1->6)]-beta-D-Man-(1->4)-beta-D-GlcNAc-(1->4)-alpha-D-GlcNAc-diphospho-di-trans,poly-cis-dolichol + GDP + H(+) [RHEA:29519]
  Location: Endoplasmic reticulum membrane; Single-pass membrane protein
  Evidence for the pathway: by similarity
Member: Dol-P-Man:Man(5)GlcNAc(2)-PP-Dol alpha-1,3-mannosyltransferase, gene alg-3, UniProt Q9C1K8, EC 2.4.1.258
  an alpha-D-Man-(1->2)-alpha-D-Man-(1->2)-alpha-D-Man-(1->3)-[alpha-D-Man-(1->6)]-beta-D-Man-(1->4)-beta-D-GlcNAc-(1->4)-alpha-D-GlcNAc-diphospho-di-trans,poly-cis-dolichol + a di-trans,poly-cis-dolichyl beta-D-mannosyl phosphate => an alpha-D-Man-(1->2)-alpha-D-Man-(1->2)-alpha-D-Man-(1->3)-[alpha-D-Man-(1->3)-alpha-D-Man-(1->6)]-beta-D-Man-(1->4)-beta-D-GlcNAc-(1->4)-alpha-D-GlcNAc-diphospho-di-trans,poly-cis-dolichol + a di-trans,poly-cis-dolichyl phosphate + H(+) [RHEA:29527]
  Location: Endoplasmic reticulum membrane; Multi-pass membrane protein
  Function: Dol-P-Man:Man(5)GlcNAc(2)-PP-Dol alpha-1,3-mannosyltransferase that operates in the biosynthetic pathway of dolichol-linked oligosaccharides, the glycan precursors employed in protein asparagine (N)-glycosylation. The assembly of dolichol-linked oligosaccharides begins on the cytosolic side of the endoplasmic reticulum membrane and finishes in its lumen. The sequential addition of sugars to dolichol pyrophosphate produces dolichol-linked oligosaccharides containing fourteen sugars, including two GlcNAcs, nine mannoses and three glucoses. Once assembled, the oligosaccharide is transferred from the lipid to nascent proteins by oligosaccharyltransferases. In the lumen of the endoplasmic reticulum, adds the first dolichyl beta-D-mannosyl phosphate derived mannose in an alpha-1,3 linkage to Man(5)GlcNAc(2)-PP-dolichol to produce Man(6)GlcNAc(2)-PP-dolichol.
  Evidence for the pathway: by similarity
Member: Dolichyl pyrophosphate Glc1Man9GlcNAc2 alpha-1,3-glucosyltransferase, gene alg-8, UniProt Q7RXP5, EC 2.4.1.265
  an alpha-D-Glc-(1->3)-alpha-D-Man-(1->2)-alpha-D-Man-(1->2)-alpha-D-Man-(1->3)-[alpha-D-Man-(1->2)-alpha-D-Man-(1->3)-[alpha-D-Man-(1->2)-alpha-D-Man-(1->6)]-alpha-D-Man-(1->6)]-beta-D-Man-(1->4)-beta-D-GlcNAc-(1->4)-alpha-D-GlcNAc-diphospho-di-trans,poly-cis-dolichol + a di-trans,poly-cis-dolichyl beta-D-glucosyl phosphate => an alpha-D-Glc-(1->3)-alpha-D-Glc-(1->3)-alpha-D-Man-(1->2)-alpha-D-Man-(1->2)-alpha-D-Man-(1->3)-[alpha-D-Man-(1->2)-alpha-D-Man-(1->3)-[alpha-D-Man-(1->2)-alpha-D-Man-(1->6)]-alpha-D-Man-(1->6)]-beta-D-Man-(1->4)-beta-D-GlcNAc-(1->4)-alpha-D-GlcNAc-diphospho-di-trans,poly-cis-dolichol + a di-trans,poly-cis-dolichyl phosphate + H(+) [RHEA:31307]
  Location: Endoplasmic reticulum membrane; Multi-pass membrane protein
  Evidence for the pathway: by similarity

Pathway: protein glycosylation (protein modification) in Neurospora crassa (strain ATCC 24698 / 74-OR23-1A / CBS 708.71 / DSM 1257 / FGSC 987).
